probable transcriptional regulator (PA3599)

Organism: Pseudomonas aeruginosa PAO1
Location: Cytoplasmic
General function: regulation of transcription, DNA-templated
Specific function: sequence-specific DNA binding transcription factor activity, DNA binding

Gene Ontology
Function: sequence-specific DNA binding transcription factor activity; DNA binding
Process: regulation of transcription, DNA-templated